(Gal)3 (GlcNAc)5 (LFuc)1 (Man)3 (Neu5Ac)3
KEGG glycan G04590

Properties:
  Mass: 3026.8
  Composition: (Gal)3 (GlcNAc)5 (LFuc)1 (Man)3 (Neu5Ac)3

Cross-references:
  CCSD
  GlyTouCan: G51921XC
  JCGGDB: JCGG-STR011065
